Raffinose
Rattus norvegicus, Comparative Toxicogenomics Database, MeSH D011887

Raffinose results in increased phosphorylation of protein:
- Akt1, Gsk3b, Insr (PMID 29458019)

Raffinose results in increased expression of protein:
- Slc2a4 (PMID 29458019)

Interactions in context:
- Raffinose promotes the reaction [INS1 protein results in increased uptake of Deoxyglucose] (PMID 29458019)
